Pathway: urea degradation
Organism: Rhodopseudomonas palustris (strain TIE-1)

Class: Nitrogen metabolism

Sub-pathway: CO(2) and NH(3) from urea (urease route)
Step 1 of 1: Urease subunit gamma, gene ureA (Rpal_4185), UniProt B3QGK4, EC 3.5.1.5
  urea + 2 H2O + H(+) = hydrogencarbonate + 2 NH4(+) [RHEA:20557]
  Location: Cytoplasm
  Evidence for the pathway: by sequence model
Step 1 of 1: Urease subunit beta, gene ureB (Rpal_4184), UniProt B3QGK3, EC 3.5.1.5
  urea + 2 H2O + H(+) = hydrogencarbonate + 2 NH4(+) [RHEA:20557]
  Location: Cytoplasm
  Evidence for the pathway: by sequence model
Step 1 of 1: Urease subunit alpha, gene ureC (Rpal_4182), UniProt B3QGK1, EC 3.5.1.5
  urea + 2 H2O + H(+) = hydrogencarbonate + 2 NH4(+) [RHEA:20557]
  Cofactors: Ni cation
  Location: Cytoplasm
  Evidence for the pathway: by sequence model
